# E1 ALPHA, pyruvate dehydrogenase complex E1 alpha subunit (Arabidopsis thaliana)

Lipid-related gene in the LIPID MAPS Proteome Database (LMP011226). Gene ID 842284. UniProt P52901.

Synonyms: AT-E1 ALPHA; E1 ALPHA; pyruvate dehydrogenase complex E1 alpha subunit; PYRUVATE DEHYDROGENASE E1 ALPHA SUBUNIT
Alternate names: pyruvate dehydrogenase complex E1 alpha subunit
EC Number: 1.2.4.1
Summary: encodes the e1 alpha subunit of the pyruvate dehydrogenase complex (PDC)
Catalytic Activity: Pyruvate + [dihydrolipoyllysine-residue acetyltransferase] lipoyllysine = [dihydrolipoyllysine-residue acetyltransferase] S-acetyldihydrolipoyllysine + CO(2).
Cofactor: Name=thiamine diphosphate; Xref=ChEBI:CHEBI:58937;
Enzyme Regulation: E1 activity is regulated by phosphorylation (inactivation) and dephosphorylation (activation) of the alpha subunit. {ECO:0000250}.
Function: The pyruvate dehydrogenase complex catalyzes the overall conversion of pyruvate to acetyl-CoA and CO(2). It contains multiple copies of three enzymatic components: pyruvate dehydrogenase (E1), dihydrolipoamide acetyltransferase (E2) and lipoamide dehydrogenase (E3).
Subcellular Location: Mitochondrion matrix {ECO:0000269 PubMed:14671022}.
Subunit: Tetramer of 2 alpha and 2 beta subunits. {ECO:0000250}.
Tissue Specificity: Expressed in roots, rosettes and flowers. {ECO:0000269 PubMed:7590338}.
KEGG pathways: Carbon metabolism; Citrate cycle (TCA cycle); Glycolysis / Gluconeogenesis
GO function: pyruvate dehydrogenase (acetyl-transferring) activity (IEA)
GO process: glycolytic process (IEA); response to cadmium ion (IEP)
GO component: cytosol (IDA); mitochondrion (IDA); nucleus (IDA)
Domains: Dehydrogenase, E1 component; Pyruvate dehydrogenase (acetyl-transferring) E1 component, alpha subunit, subgroup y; Thiamin diphosphate-binding fold